Organism: Bos taurus
Type: enzyme
General function: Involved in DNA binding

Associated metabolites
Zinc

Protein: ZFAND5 protein (gene ZFAND5, UniProt A7MBA8, BMDBP02344)